Organism: Pseudomonas aeruginosa PAO1
General function: Involved in oxidoreductase activity
Specific function: Betaine aldehyde + NAD(+) + H(2)O = betaine + NADH

## Metabolites
Betaine; Betaine aldehyde; Hydrogen ion; NAD; NADH; NADP; NADPH; Water

## Gene Ontology
Function: betaine-aldehyde dehydrogenase activity; catalytic activity; oxidoreductase activity; oxidoreductase activity, acting on the aldehyde or oxo group of donors; oxidoreductase activity, acting on the aldehyde or oxo group of donors, NAD or NADP as acceptor
Process: betaine biosynthetic process; betaine metabolic process; cellular amino acid and derivative metabolic process; cellular amino acid derivative metabolic process; cellular biogenic amine metabolic process; cellular metabolic process; metabolic process; oxidation reduction

Protein: Betaine aldehyde dehydrogenase (betB, PA5373); also called BADH